Pathway: L-leucine biosynthesis
Organism: Francisella tularensis subsp. novicida (strain ATCC 15482 / CCUG 33449 / U112)

Class: Amino-acid biosynthesis

Sub-pathway: L-leucine from 3-methyl-2-oxobutanoate
Step 2 of 4: 3-isopropylmalate dehydratase small subunit, gene leuD (FTN_0060), UniProt A0Q406, EC 4.2.1.33
  (2R,3S)-3-isopropylmalate = (2S)-2-isopropylmalate [RHEA:32287]
  Function: Catalyzes the isomerization between 2-isopropylmalate and 3-isopropylmalate, via the formation of 2-isopropylmaleate.
  Evidence for the pathway: by sequence model
